Ortholog: U6 snRNA-associated Sm-like protein LSm6
KEGG ortholog K12625
Symbol: LSM6

Pathways
* RNA degradation (map03018)
* Spliceosome (map03040)

Functional classification
* KEGG Orthology (KO) > Brite Hierarchies > Protein families: genetic information processing > Messenger RNA biogenesis
* KEGG Orthology (KO) > Brite Hierarchies > Protein families: genetic information processing > Spliceosome
* Messenger RNA biogenesis > Eukaryotic type > mRNA surveillance and transport factors > mRNA cycle factors > P-body specific factors
* Messenger RNA biogenesis > Eukaryotic type > mRNA degradation factors > 5'-3' decay > Lsm complex
* Spliceosome > Complex B > U4/U6.U5 tri-snRNP components > LSm proteins

Genes in model organisms
* Homo sapiens (human): LSM6
* Mus musculus (house mouse): Lsm6
* Drosophila melanogaster (fruit fly): CG9344
* Caenorhabditis elegans (nematode): lsm-6
* Saccharomyces cerevisiae (budding yeast): LSM6
* Arabidopsis thaliana (thale cress): LSM6B, LSM6A
* Rattus norvegicus (rat): Lsm6l1, Lsm6
* Danio rerio (zebrafish): lsm6
* Schizosaccharomyces pombe (fission yeast): lsm6
* Oryza sativa japonica (Japanese rice): 112936013, 4329449, 4335668

Cross-references
* COG: COG1958

References
* Kufel J et al. Nuclear pre-mRNA decapping and 5' degradation in yeast require the Lsm2-8p complex. Mol Cell Biol 24:9646-57 (2004) doi:10.1128/MCB.24.21.9646-9657.2004
